Molybdopterin biosynthesis in Saccharophagus degradans (strain 2-40 / ATCC 43961 / DSM 17024)

Class: Cofactor biosynthesis

Member: GTP 3',8-cyclase, gene moaA (Sde_2357), UniProt Q21I62, EC 4.1.99.22
  GTP + AH2 + S-adenosyl-L-methionine = (8S)-3',8-cyclo-7,8-dihydroguanosine 5'-triphosphate + 5'-deoxyadenosine + L-methionine + A + H(+) [RHEA:49576]
  Cofactors: [4Fe-4S] cluster
  Function: Catalyzes the cyclization of GTP to (8S)-3',8-cyclo-7,8-dihydroguanosine 5'-triphosphate.
  Evidence for the pathway: by sequence model
Member: Cyclic pyranopterin monophosphate synthase, gene moaC (Sde_2608), UniProt Q21HG1, EC 4.6.1.17
  (8S)-3',8-cyclo-7,8-dihydroguanosine 5'-triphosphate = cyclic pyranopterin phosphate + diphosphate [RHEA:49580]
  Evidence for the pathway: by sequence model
